Organism: Wigglesworthia glossinidia brevipalpis

Sub-pathway: D-ribose 5-phosphate from D-ribulose 5-phosphate (non-oxidative stage)
Step 1 of 1: Ribose-5-phosphate isomerase A, gene rpiA (WIGBR5020), UniProt Q8D252, EC 5.3.1.6
  aldehydo-D-ribose 5-phosphate = D-ribulose 5-phosphate [RHEA:14657]
  Evidence for the pathway: by sequence model

Sub-pathway: D-glyceraldehyde 3-phosphate and beta-D-fructose 6-phosphate from D-ribose 5-phosphate and D-xylulose 5-phosphate (non-oxidative stage)
Step 2 of 3: Transaldolase, gene tal (WIGBR5830), UniProt Q8D1X3, EC 2.2.1.2
  D-sedoheptulose 7-phosphate + D-glyceraldehyde 3-phosphate = D-erythrose 4-phosphate + beta-D-fructose 6-phosphate [RHEA:17053]
  Location: Cytoplasm
  Function: Transaldolase involved in the non-oxidative phase in the pentose phosphate pathway. Catalyzes the reversible conversion of sedoheptulose-7-phosphate and D-glyceraldehyde 3-phosphate into erythrose-4-phosphate and beta-D-fructose 6-phosphate. Transaldolase is important for the balance of metabolites in the pentose-phosphate pathway.
  Evidence for the pathway: by sequence model

Pathway: pentose phosphate pathway (carbohydrate degradation) in Wigglesworthia glossinidia brevipalpis.
